Pathway figure: Metabolomics of osteoarthritis: emerging novel markers and their potential clinical utility
Paper: Metabolomics of osteoarthritis: emerging novel markers and their potential clinical utility. Guangju Zhai, et al. Rheumatology (Oxford). 2018 Dec;57(12):2087-2095. PMC6256328, F3
Candidate Homo sapiens genes, from OCR of the figure and alias matching: PLXNA3, PC, ARID4B

Caption: Hypothesized relationship between OA development and three promising metabolic pathways and related markersBCAA metabolic pathway is altered because of either joint injury or articular cartilage pathology, whereas arginine catabolism is increased to activate arginine–proline pathway for cartilage repair or alternatively relatively selective utilization of arginine by other metabolic or biosynthetic process concurrent with OA process. Inflammatory factors either as an OA initiation factor or caused by OA disease process activate PC to lysoPC pathway, which mediates joint pain. Metabolism-related diseases such as diabetes alter both BCAA and PC to lysoPC metabolic pathways or mediate low-grade inflammation via lipopolysaccharide to contribute to OA, or alternatively both OA and diabetes share the same pathway. BCAA: branched chain amino acid; lysoPC: lysophosphatidylcholine; PC: phosphatidylcholine.
